Labetalol
Homo sapiens, Comparative Toxicogenomics Database, MeSH D007741

Labetalol results in decreased activity of protein:
- ADRB1, ADRB2 (PMID 2567112)
- NPPA, REN (PMID 2524958)
- ABCB4 (PMID 28437613)

Labetalol results in increased activity of protein:
- ACE2 (PMID 21859683)
- ADRB1 (PMID 12761341)

Labetalol results in decreased expression of protein:
- AGT (PMID 14627)

Labetalol results in increased expression of protein:
- PRL (PMID 7105431)

Interactions in context:
- CGP 20712A inhibits the reaction [[Labetalol co-treated with ADRB1] results in increased abundance of Cyclic AMP] (PMID 12761341)
- CGP 20712A inhibits the reaction [Labetalol results in increased activity of ADRB1 protein] (PMID 12761341)
- [Labetalol co-treated with ADRB1] results in increased abundance of Cyclic AMP (PMID 12761341)
- [Labetalol binds to ADRB2 protein] which results in increased abundance of Cyclic AMP (PMID 17925438)
- [Labetalol binds to ADRB2 protein] which results in increased phosphorylation of MAPK1 protein (PMID 17925438)
- [Labetalol binds to ADRB2 protein] which results in increased phosphorylation of MAPK3 protein (PMID 17925438)
- [Labetalol co-treated with Isoflurane] results in increased expression of AVP protein (PMID 1897344)
- carbidopa, levodopa drug combination inhibits the reaction [Labetalol results in increased expression of PRL protein] (PMID 7105431)
- [Labetalol co-treated with Isoflurane] results in increased expression of REN protein (PMID 1897344)
- [Uridine Diphosphate Glucuronic Acid co-treated with UGT1A1 protein] results in increased glucuronidation of Labetalol (PMID 18098064)
- Fluconazole inhibits the reaction [[Uridine Diphosphate Glucuronic Acid co-treated with UGT2B7 protein] results in increased glucuronidation of Labetalol] (PMID 18098064)
- [Uridine Diphosphate Glucuronic Acid co-treated with UGT2B7 protein] results in increased glucuronidation of Labetalol (PMID 18098064)

Effects on cell and tissue processes:
- [Bethanidine co-treated with Labetalol] results in decreased regulation of blood pressure, in Cardiovascular System (PMID 526399)
- [Labetalol co-treated with Nitroprusside] results in decreased regulation of blood pressure, in Cardiovascular System (PMID 3396371)
- Labetalol inhibits the reaction [Cocaine results in increased regulation of blood pressure], in Cardiovascular System (PMID 10672977)
- Labetalol inhibits the reaction [Isoproterenol affects regulation of blood pressure], in Cardiovascular System (PMID 10949)
- Labetalol inhibits the reaction [Isoproterenol results in decreased regulation of blood pressure], in Cardiovascular System (PMID 12778, 2857602, 627129)
- Labetalol inhibits the reaction [Norepinephrine results in increased regulation of blood pressure], in Cardiovascular System (PMID 627129)
- Labetalol inhibits the reaction [Phenylephrine results in increased regulation of blood pressure], in Cardiovascular System (PMID 12778)
- Labetalol inhibits the reaction [Phenylephrine results in increased regulation of blood pressure], in Blood Vessels (PMID 8527263)
- Labetalol results in decreased regulation of blood pressure, in Cardiovascular System (PMID 10949, 12778, 16520833)
- Labetalol results in decreased regulation of blood pressure, in Arteries (PMID 2082945)
- [Bethanidine co-treated with Labetalol] results in decreased regulation of heart rate, in Cardiovascular System (PMID 526399)
- Labetalol affects regulation of heart rate, in Heart (PMID 14519033)
- Labetalol inhibits the reaction [Cocaine results in increased regulation of heart rate], in Heart (PMID 10672977)
- Labetalol inhibits the reaction [Isoproterenol affects regulation of heart rate], in Heart (PMID 10949)
- Labetalol inhibits the reaction [Isoproterenol results in increased regulation of heart rate], in Heart (PMID 12778, 2857602, 2858167)
- Labetalol results in decreased regulation of heart rate, in Heart (PMID 10949, 12778, 16803915)
- Labetalol results in decreased regulation of heart rate, in Cardiovascular System (PMID 526399)
- Labetalol results in increased regulation of heart rate, in Heart (PMID 12778)
- Labetalol results in decreased vasoconstriction, in Cardiovascular System (PMID 3742933)
